Causal activity model. Organism: Homo sapiens.

1. protein serine/threonine kinase activity, enabled by TBK1 [PMID 14703513]
   input: IRF3 [PMID 14703513]
   occurs in: cytosol [PMID 21813773]
   part of: antiviral innate immune response (part of positive regulation of type I interferon production) [PMID 14703513]
   is causally upstream of, positive effect (+) step 2 (KAT8 protein-lysine-acetyltransferase activity) [GO_REF:0000024]
2. protein-lysine-acetyltransferase activity, enabled by KAT8 [GO_REF:0000024]
   input: IRF3 [GO_REF:0000024]
   occurs in: nucleus [PMID 28991411]
   part of: negative regulation of type I interferon production [GO_REF:0000024]
   directly negatively regulates (-) step 3 (IRF3 DNA-binding transcription factor activity) [GO_REF:0000024]
3. DNA-binding transcription factor activity, enabled by IRF3 [PMID 36603579, PMID 8524823]
   occurs in: nucleus [PMID 10805757, PMID 36603579]
   part of: positive regulation of type I interferon production [PMID 36603579]

Gene products: IRF3, KAT8, TBK1

Model: Acetylation of IRF3 by KAT8 inhibits type I interferon production (Human)